phosphomannopentaose sulfate
Mus musculus, Comparative Toxicogenomics Database, MeSH C120158

Interactions in context:
- phosphomannopentaose sulfate affects the reaction [Oxygen affects the expression of HPSE mRNA] (PMID 22956610)
- phosphomannopentaose sulfate affects the reaction [Oxygen affects the expression of HPSE protein] (PMID 22956610)
- phosphomannopentaose sulfate affects the reaction [Oxygen affects the expression of VEGFA mRNA] (PMID 22956610)
- phosphomannopentaose sulfate affects the reaction [Oxygen affects the expression of VEGFA protein] (PMID 22956610)

Effects on cell and tissue processes:
- phosphomannopentaose sulfate affects the reaction [Oxygen affects retinal blood vessel morphogenesis], in Retina (PMID 22956610)
